Organism: Campylobacter fetus subsp. fetus (strain 82-40)

Sub-pathway: dimethylallyl diphosphate from (2E)-4-hydroxy-3-methylbutenyl diphosphate
Step 1 of 1: 4-hydroxy-3-methylbut-2-enyl diphosphate reductase, gene ispH (CFF8240_1251), UniProt A0RQC4, EC 1.17.7.4
  isopentenyl diphosphate + 2 oxidized [2Fe-2S]-[ferredoxin] + H2O = (2E)-4-hydroxy-3-methylbut-2-enyl diphosphate + 2 reduced [2Fe-2S]-[ferredoxin] + 2 H(+) [RHEA:24488]
  dimethylallyl diphosphate + 2 oxidized [2Fe-2S]-[ferredoxin] + H2O = (2E)-4-hydroxy-3-methylbut-2-enyl diphosphate + 2 reduced [2Fe-2S]-[ferredoxin] + 2 H(+) [RHEA:24825]
  Cofactors: [4Fe-4S] cluster
  Function: Catalyzes the conversion of 1-hydroxy-2-methyl-2-(E)-butenyl 4-diphosphate (HMBPP) into a mixture of isopentenyl diphosphate (IPP) and dimethylallyl diphosphate (DMAPP). Acts in the terminal step of the DOXP/MEP pathway for isoprenoid precursor biosynthesis.
  Evidence for the pathway: by sequence model

Pathway: dimethylallyl diphosphate biosynthesis (isoprenoid biosynthesis) in Campylobacter fetus subsp. fetus (strain 82-40).
